Rienksma2014 - Genome-scale constraint-based metabolic model of M.tuberculosis (BioModels MODEL1411110000): Lysine biosynthesis
Organism: Mycobacterium tuberculosis
10 reactions and 10 genes.

- ATP + UDP-N-aceylmuramoyl-L-alanyl-D-gamma-glutamyl-meso-2,6-diaminopimelate + D-Alanyl-D-alanine => ADP + Orthophosphate + UDP-N-acetylmuramoyl-L-alanyl-D-glutamyl-6-carboxy-Llysyl-D-alanyl-D-alanine in the cytoplasm. R04617 (EC 6.3.2.10), encoded by Rv2157c.
- Pyruvate + L-Aspartate 4-semialdehyde => 2 H2O + L-2,3-Dihydrodipicolinate in the cytoplasm. R02292 (EC 4.2.1.52), encoded by Rv2753c.
- H+ + NADH + L-2,3-Dihydrodipicolinate => NAD+ + 2,3,4,5-Tetrahydrodipicolinate in the cytoplasm. R04198 (EC 1.3.1.26), encoded by Rv2773c.
- H2O + 2,3,4,5-Tetrahydrodipicolinate + Succinyl-CoA => CoA + N-Succinyl-2-L-amino-6-oxoheptanedioate in the cytoplasm. R04365 (EC 2.3.1.117), encoded by Rv1201c.
- L-Glutamate + N-Succinyl-2-L-amino-6-oxoheptanedioate <=> 2-Oxoglutarate + N-Succinyl-LL-2,6-diaminoheptanedioate in the cytoplasm. R04475 (EC 2.6.1.17), encoded by Rv1655 or Rv0858c.
- H2O + N-Succinyl-LL-2,6-diaminoheptanedioate => Succinate + LL-2,6-Diaminoheptanedioate in the cytoplasm. R02734 (EC 3.5.1.18), encoded by Rv1202.
- LL-2,6-Diaminoheptanedioate <=> meso-2,6-Diaminoheptanedioate in the cytoplasm. R02735 (EC 5.1.1.7), encoded by Rv2726c.
- meso-2,6-Diaminoheptanedioate => CO2 + L-Lysine in the cytoplasm. R00451 (EC 4.1.1.20), encoded by Rv1293.
- L-Lysine => CO2 + Cadaverine in the cytoplasm. R00462 (EC 4.1.1.18), encoded by Rv2531c.
- H+ + NADPH + L-2,3-Dihydrodipicolinate => NADP+ + 2,3,4,5-Tetrahydrodipicolinate in the cytoplasm. R04199 (EC 1.3.1.26), encoded by Rv2773c.